EC 1.14.13.221: cholest-4-en-3-one 26-monooxygenase [(25R)-3-oxocholest-4-en-26-oate forming] (BRENDA)
Class: Oxidoreductases > Acting on paired donors, with incorporation or reduction of molecular oxygen > With NADH or NADPH as one donor, and incorporation of one atom of oxygen into the other donor